PCNA-KU antigen complex
Homo sapiens, CORUM

Interaction of PCNA with Ku70 and Ku80 heterodimer increases after DNA damage.

Synonyms: PCNA-Ku70-Ku80 complex
Functions: DNA binding; ATP binding; DNA repair; DNA damage response
Purification: anti bait coimmunoprecipitation
Reference: PMID 11239001

Subunits (3):
- PCNA (proliferating cell nuclear antigen): Proliferating cell nuclear antigen
- XRCC5 (X-ray repair cross complementing 5): X-ray repair cross-complementing protein 5
- XRCC6 (X-ray repair cross complementing 6): X-ray repair cross-complementing protein 6
